A KEGG ortholog group

Functional classification
* KEGG Orthology (KO) > Not Included in Pathway or Brite > Unclassified: metabolism > Enzymes with EC numbers
* Enzymes > 1. Oxidoreductases > 1.5  Acting on the CH-NH group of donors > 1.5.98  With other, known, physiological acceptors > 1.5.98.3  coenzyme F420:methanophenazine dehydrogenase

Name of this ortholog: F420H2 dehydrogenase subunit N
KEGG ortholog K22169
Symbol: fpoN
EC: 1.5.98.3

Cross-references
* COG: COG1007
* TC: 3.D.9.1

References
* Baumer S et al. The F420H2 dehydrogenase from Methanosarcina mazei is a Redox-driven proton pump closely related to NADH dehydrogenases. J Biol Chem 275:17968-73 (2000) doi:10.1074/jbc.M000650200
